EC 1.13.11.5: homogentisate 1,2-dioxygenase

Other names: homogentisate oxygenase; homogentisic acid oxidase; homogentisicase
Class: Oxidoreductases (EC 1.-.-.-) > Acting on single donors with incorporation of molecular oxygen (oxygenases). The oxygen incorporated need not be derived from O2 (EC 1.13.-.-) > With incorporation of two atoms of oxygen (EC 1.13.11.-)
Reaction catalysed:
- homogentisate + O2 = 4-maleylacetoacetate + H(+)
Rhea reactions: homogentisate + O2 = 4-maleylacetoacetate + H(+) (RHEA:15449)
Comments:
- Formerly EC 1.13.1.5 and EC 1.99.2.5.
Cofactors recorded on its proteins: Fe cation (85)
Pathways recorded on its proteins:
- Amino-acid degradation; L-phenylalanine degradation; acetoacetate and fumarate from L-phenylalanine (85)

Swiss-Prot proteins (85 in 85 organisms):
- Arabidopsis thaliana (Mouse-ear cress): HGO (Q9ZRA2)
- Aspergillus fumigatus (strain ATCC MYA-4609 / CBS 101355 / FGSC A1100 / Af293) (Neosartorya fumigata): hmgA (Q4WHT9)
- Aspergillus nidulans (strain FGSC A4 / ATCC 38163 / CBS 112.46 / NRRL 194 / M139) (Emericella nidulans): hmgA (Q00667)
- Bordetella avium (strain 197N): hmgA (Q2KYC8)
- Bordetella bronchiseptica (strain ATCC BAA-588 / NCTC 13252 / RB50) (Alcaligenes bronchisepticus): hmgA (Q7WNZ3)
- Bordetella parapertussis (strain 12822 / ATCC BAA-587 / NCTC 13253): hmgA (Q7W189)
- Bordetella pertussis (strain Tohama I / ATCC BAA-589 / NCTC 13251): hmgA (Q7VUG2)
- Bordetella petrii (strain ATCC BAA-461 / DSM 12804 / CCUG 43448 / CIP 107267 / Se-1111R): hmgA (A9I714)
- Bradyrhizobium diazoefficiens (strain JCM 10833 / BCRC 13528 / IAM 13628 / NBRC 14792 / USDA 110): hmgA (Q89XH1)
- Burkholderia ambifaria (strain ATCC BAA-244 / DSM 16087 / CCUG 44356 / LMG 19182 / AMMD) (Burkholderia cepacia (strain AMMD)): hmgA (Q0BHW3)
- Burkholderia ambifaria (strain MC40-6): hmgA (B1YTZ1)
- Burkholderia cenocepacia (strain ATCC BAA-245 / DSM 16553 / LMG 16656 / NCTC 13227 / J2315 / CF5610) (Burkholderia cepacia (strain J2315)): hmgA (B4ECX5)
- Burkholderia cenocepacia (strain HI2424): hmgA (A0K4Z6)
- Burkholderia lata (strain ATCC 17760 / DSM 23089 / LMG 22485 / NCIMB 9086 / R18194 / 383): hmgA (Q39J54)
- Burkholderia mallei (strain ATCC 23344): hmgA (Q62I34)
- Burkholderia mallei (strain NCTC 10229): hmgA (A2S9M1)
- Burkholderia mallei (strain NCTC 10247): hmgA (A3MMH2)
- Burkholderia mallei (strain SAVP1): hmgA (A1V1U3)
- Burkholderia multivorans (strain ATCC 17616 / 249): hmgA (A9AFM6)
- Burkholderia orbicola (strain AU 1054): hmgA (Q1BYQ6)
- Burkholderia orbicola (strain MC0-3): hmgA (B1JWJ3)
- Burkholderia pseudomallei (strain 1106a): hmgA (A3NYN0)
- Burkholderia pseudomallei (strain 1710b): hmgA (Q3JPA3)
- Burkholderia pseudomallei (strain K96243): hmgA (Q63RD3)
- Burkholderia thailandensis (strain ATCC 700388 / DSM 13276 / CCUG 48851 / CIP 106301 / E264): hmgA (Q2SYQ6)
- Burkholderia vietnamiensis (strain G4 / LMG 22486) (Burkholderia cepacia (strain R1808)): hmgA (A4JBW6)
- Caenorhabditis elegans: hgo-1 (Q9Y041)
- Caulobacter sp. (strain K31): hmgA (B0T816)
- Caulobacter vibrioides (strain ATCC 19089 / CIP 103742 / CB 15) (Caulobacter crescentus): hmgA (Q9A5B8)
- Caulobacter vibrioides (strain NA1000 / CB15N) (Caulobacter crescentus): hmgA (B8H072)
- Cupriavidus necator (strain ATCC 17699 / DSM 428 / KCTC 22496 / NCIMB 10442 / H16 / Stanier 337) (Ralstonia eutropha): hmgA (Q0K0L8)
- Cupriavidus pinatubonensis (strain JMP 134 / LMG 1197) (Cupriavidus necator (strain JMP 134)): hmgA (Q46UA4)
- Dictyostelium discoideum (Social amoeba): hgd (Q54QI4)
- Drosophila melanogaster (Fruit fly): Hgd (Q9VKJ0)
- Homo sapiens (Human): HGD (Q93099)
- Legionella pneumophila (strain Corby): hmgA (A5IBD8)
- Legionella pneumophila (strain Lens): hmgA (Q5WX50)
- Legionella pneumophila (strain Paris): hmgA (Q5X5S2)
- Legionella pneumophila subsp. pneumophila (strain Philadelphia 1 / ATCC 33152 / DSM 7513): hmgA (Q9S4T0)
- Mesorhizobium japonicum (strain LMG 29417 / CECT 9101 / MAFF 303099) (Mesorhizobium loti (strain MAFF 303099)): hmgA (Q983J4)
- Mus musculus (Mouse): Hgd (O09173)
- Myxococcus xanthus (strain DK1622): hmgA (Q1D8L9)
- Nitrobacter hamburgensis (strain DSM 10229 / NCIMB 13809 / X14): hmgA (Q1QPR8)
- Oryza sativa subsp. japonica (Rice): HGO (Q5VRH4)
- Pongo abelii (Sumatran orangutan) (Pongo pygmaeus abelii): HGD (Q5RF05)
- Pseudomonas aeruginosa (strain ATCC 15692 / DSM 22644 / CIP 104116 / JCM 14847 / LMG 12228 / 1C / PRS 101 / PAO1): hmgA (Q9X4G0)
- Pseudomonas aeruginosa (strain LESB58): hmgA (B7VA96)
- Pseudomonas aeruginosa (strain UCBPP-PA14): hmgA (Q02LF6)
- Pseudomonas entomophila (strain DSM 28517 / CCUG 61470 / CECT 7985 / L48): hmgA (Q1I500)
- Pseudomonas fluorescens (strain ATCC BAA-477 / NRRL B-23932 / Pf-5): hmgA (Q4KI35)
- Pseudomonas fluorescens (strain Pf0-1): hmgA (Q3KHV3)
- Pseudomonas paraeruginosa (strain DSM 24068 / PA7) (Pseudomonas aeruginosa (strain PA7)): hmgA (A6V6F5)
- Pseudomonas putida (Arthrobacter siderocapsulatus): hmgA (Q6EMI9)
- Pseudomonas putida (strain ATCC 47054 / DSM 6125 / CFBP 8728 / NCIMB 11950 / KT2440): hmgA (Q88E47)
- Pseudomonas putida (strain ATCC 700007 / DSM 6899 / JCM 31910 / BCRC 17059 / LMG 24140 / F1): hmgA (A5W8Z1)
- Pseudomonas putida (strain GB-1): hmgA (B0KGU6)
- Pseudomonas putida (strain W619): hmgA (B1J390)
- Pseudomonas savastanoi pv. phaseolicola (strain 1448A / Race 6) (Pseudomonas syringae pv. phaseolicola (strain 1448A / Race 6)): hmgA (Q48GS7)
- Pseudomonas syringae pv. syringae (strain B728a): hmgA (Q4ZR64)
- Pseudomonas syringae pv. tomato (strain ATCC BAA-871 / DC3000): hmgA (Q87Z79)
- Ralstonia nicotianae (strain ATCC BAA-1114 / GMI1000) (Ralstonia solanacearum): hmgA (Q8XRZ0)
- Ralstonia pickettii (strain 12J): hmgA (B2UJ73)
- Rhizobium etli (strain ATCC 51251 / DSM 11541 / JCM 21823 / NBRC 15573 / CFN 42): hmgA (Q2K9E5)
- Rhizobium etli (strain CIAT 652): hmgA (B3PWZ9)
- Rhizobium johnstonii (strain DSM 114642 / LMG 32736 / 3841) (Rhizobium leguminosarum bv. viciae): hmgA (Q1MI52)
- Rhizobium leguminosarum bv. trifolii (strain WSM2304): hmgA (B5ZZA8)
- Rhizobium meliloti (strain 1021) (Ensifer meliloti) (Sinorhizobium meliloti): hmgA (Q9X4F5)
- Rhizobium rhizogenes (strain K84 / ATCC BAA-868) (Agrobacterium radiobacter): hmgA (B9JHZ9)
- Rhodopseudomonas palustris (strain ATCC BAA-98 / CGA009): hmgA (Q6N0T9)
- Rhodopseudomonas palustris (strain BisA53): hmgA (Q07T66)
- Rhodopseudomonas palustris (strain BisB18): hmgA (Q21AX5)
- Rhodopseudomonas palustris (strain BisB5): hmgA (Q13CD3)
- Rhodopseudomonas palustris (strain HaA2): hmgA (Q2J1P2)
- Rhodopseudomonas palustris (strain TIE-1): hmgA (B3QB98)
- Sinorhizobium fredii (strain NBRC 101917 / NGR234): hmgA (C3M930)
- Sinorhizobium medicae (strain WSM419) (Ensifer medicae): hmgA (A6UDD3)
- Streptomyces avermitilis (strain ATCC 31267 / DSM 46492 / JCM 5070 / NBRC 14893 / NCIMB 12804 / NRRL 8165 / MA-4680): hmgA (Q828S5)
- Streptomyces coelicolor (strain ATCC BAA-471 / A3(2) / M145): hmgA (Q9S2B5)
- Xanthomonas campestris pv. campestris (strain 8004): hmgA (Q4UZI9)
- Xanthomonas campestris pv. campestris (strain ATCC 33913 / DSM 3586 / NCPPB 528 / LMG 568 / P 25): hmgA (Q8PDA2)
- Xanthomonas citri pv. citri (strain 306): hmgA (Q8PQ74)
- Xanthomonas euvesicatoria pv. vesicatoria (strain 85-10) (Xanthomonas campestris pv. vesicatoria): hmgA (Q3BYE8)
- Xanthomonas oryzae pv. oryzae (strain KACC10331 / KXO85): hmgA (Q5GVE9)
- Xanthomonas oryzae pv. oryzae (strain MAFF 311018): hmgA (Q2NYM7)
- Xanthomonas oryzae pv. oryzae (strain PXO99A): hmgA (B2SM18)
